Relations of Homo sapiens CLEC4A in Comparative Toxicogenomics Database, through Pathway Commons
This database curates links between chemicals and genes. Its gene-to-gene pairs are inferred by rule, often only because both genes are linked to the same chemical, so the cited papers may not show a direct effect.

CLEC4A has its expression controlled by INS [PMID 28628672].
CLEC4A is affected by 2,2',4,4'-Tetrabromodiphenyl ether [PMID 19095052]; 3-isobutyl-1-methyl-7H-xanthine [PMID 28628672]; 4,4'-sulfonyldiphenol [PMID 28628672, 31601247]; N(alpha)-methyl-L-tryptophan [PMID 31054353]; acrylamide [PMID 32763439]; aflatoxin B1 [PMID 27153756]; all-trans-retinoic acid [PMID 33167477]; benzo[a]pyrene [PMID 27901495]; bis(2-ethylhexyl) phthalate [PMID 31163220]; bisphenol A [PMID 29275510, 30816183, 32528016]; cinnamaldehyde [PMID 23624239]; dexamethasone [PMID 28628672]; eugenol [PMID 23624239]; fonofos [PMID 22847954]; indometacin [PMID 28628672]; lead(0) [PMID 22313790]; methylmercury chloride [PMID 28001369]; nickel atom [PMID 23624239, 25583101]; paracetamol [PMID 26690555]; parathion [PMID 22847954]; pioglitazone [PMID 30031879]; sunitinib [PMID 31533062]; terbufos [PMID 22847954].